# SO1415 regulon

Organism: Shewanella halifaxensis HAW-EB4
Source: RegPrecise 3
Regulator type: Transcription factor
Regulation mode: repressor
Size: 6 genes in 3 operons
Method: comparative genomics reconstruction; positions are relative to the first gene's start codon

Regulated operons:
- SO1415. Site: ATTCGTGAGGCAGCTCTCGAAT at -247 (score 6.7). Genes: SO1415 (Shal_3965): Transcriptional regulator, TetR family.
- SO1410. Site: ATTCGCGACTTGGCTCACGAAT at -156 (score 6.3). Genes: SO1410 (Shal_3970): periplasmic RmlC-type Cupin domain family protein.
- SO1414-SO1413-SO1412-SO1411. Site: ATTCGAGAGCTGCCTCACGAAT at -119 (score 6.7). Genes: SO1414 (Shal_3966): Flavocytochrome c flavin subunit; SO1413 (Shal_3967): Flavocytochrome c heme subunit; SO1412 (Shal_3968): outer membrane beta barrel protein; SO1411 (Shal_3969): conserved hypothetical outer membrane protein.

Regulator family: TetR
Regulator locus tag: Shal_3965
Regulog: SO1415 - Shewanellaceae
